MNXR207153: reaction in the MetaNetX namespace

Reaction: (9Z)-octadecenoate + H(+) + cholesterol = cholesteryl elaidate + H2O
Mass and charge balanced.
Compounds:
- (9Z)-octadecenoate (MNXM1364393; chebi:30823), C18H33O2, charge -1, SMILES CCCCCCCC/C=C\CCCCCCCC(=O)[O-]
- H(+) (MNXM1; mnx:PROTON), H, charge 1, SMILES [H+]
- cholesterol (MNXM726122; chebi:16113), C27H46O, charge 0, SMILES CC(C)CCC[C@@H](C)[C@H]1CC[C@H]2[C@@H]3CC=C4C[C@@H](O)CC[C@]4(C)[C@H]3CC[C@]12C
- cholesteryl elaidate (MNXM1369623; chebi:46902), C45H78O2, charge 0, SMILES CCCCCCCC/C=C/CCCCCCCC(=O)O[C@H]1CC[C@@]2(C)C(=CC[C@H]3[C@@H]4CC[C@H]([C@H](C)CCCC(C)C)[C@@]4(C)CC[C@@H]32)C1
- H2O (WATER; mnx:WATER), H2O, charge 0, SMILES [H]O[H]

The same reaction in each source database:
- VMH r1177: Water + Cholesterol-ester-ol => h + cholesterol + octadecenoate (n-C18:1)
- VMH r1178: Water + Cholesterol-ester-ol => h + cholesterol + octadecenoate (n-C18:1)
